N-Demethylnarwedine (cpd16510) in ModelSEED biochemistry

formula C16H18NO3, charge 1, mass 271.0; SMILES COc1ccc2c3c1O[C@H]1CC(=O)C=C[C@@]31CC[NH2+]C2; InChIKey YDTYNIAJZIKMST-BBRMVZONSA-O

KEGG C16703; MetaCyc CPD-19432

Formed in:
- 4'-O-Methylnorbelladine => 2 H+ + N-Demethylnarwedine (rxn12086)
- O2 + 4'-O-Methylnorbelladine + Reduced flavin <=> 2 H2O + H+ + Flavin + N-Demethylnarwedine (rxn44775)
Consumed in:
- NADPH + H+ + N-Demethylnarwedine <=> NADP + Norgalanthamine (rxn12088, EC 1.1.1.-)
- N-Demethylnarwedine + Donor-H2 <=> Norgalanthamine + Acceptor (rxn47048)